Vigabatrin
Homo sapiens, Comparative Toxicogenomics Database, MeSH D020888

Vigabatrin results in decreased activity of protein:
- ABAT (PMID 10951220)

Interactions in context:
- [Vigabatrin results in decreased activity of ABAT protein] which results in increased abundance of gamma-Aminobutyric Acid (PMID 12748807)

Effects on cell and tissue processes:
- Vigabatrin affects xenobiotic metabolic process (PMID 25745819)
